Pathway figure: 冠脉侧支循环的代谢调控机制研究进展
Paper: 冠脉侧支循环的代谢调控机制研究进展. 灵萍 朱, et al. Zhong Nan Da Xue Xue Bao Yi Xue Ban. 2026 Apr 28;51(4). PMC13306136, F4
Automatic matches of the figure's words to Homo sapiens gene names (unchecked): ARG1, CCL2, CCL4, CCL1, CCL3, CCL18, CCL17, FAS, TNF

Caption: 巨噬细胞表型转换与代谢调控Figure 4 Phenotypic transformation and metabolic regulation of macrophagesIL: Interleukin; LPS: Lipopolysaccharide; IFN-γ: Interferon-gamma; iNOS: Inducible nitric oxide synthase; OXPHOS: Oxidative phosphorylation; FAO: Fatty acid oxidation; PPP: Pentose phosphate pathway; FAS: Fatty acid synthase; ROS: Reactive oxygen species; TNF-α: Tumor necrosis factor-alpha; Arg1: Arginase-1; CCL: Chemokine (C-C motif) ligand; TGF-β: Transforming growth factor-beta; M-CSF: Macrophage colony-stimulating factor
